RHEA:45704: cinnamyl-alcohol dehydrogenase

Enzyme classification: EC 1.1.1.195, cinnamyl-alcohol dehydrogenase
Equation: (E)-sinapyl alcohol + NADP(+) = (E)-sinapaldehyde + NADPH + H(+)
Left side:
- (E)-sinapyl alcohol [trans-sinapyl alcohol]: CHEBI:64557; formula C11H14O4, charge 0; SMILES COc1cc(/C=C/CO)cc(OC)c1O
- NADP(+) [NADP(3−)]: CHEBI:58349; formula C21H25N7O17P3, charge -3; SMILES NC(=O)c1ccc[n+]([C@@H]2O[C@H](COP(=O)([O-])OP(=O)([O-])OC[C@H]3O[C@@H](n4cnc5c(N)ncnc54)[C@H](OP(=O)([O-])[O-])[C@@H]3O)[C@@H](O)[C@H]2O)c1
Right side:
- (E)-sinapaldehyde: CHEBI:27949; formula C11H12O4, charge 0; SMILES COc1cc(/C=C/C=O)cc(OC)c1O
- NADPH [NADPH(4−)]: CHEBI:57783; formula C21H26N7O17P3, charge -4; SMILES NC(=O)C1=CN([C@@H]2O[C@H](COP(=O)([O-])OP(=O)([O-])OC[C@H]3O[C@@H](n4cnc5c(N)ncnc54)[C@H](OP(=O)([O-])[O-])[C@@H]3O)[C@@H](O)[C@H]2O)C=CC1
- H(+) [hydron]: CHEBI:15378; formula H, charge 1; SMILES [H+]
Reaction SMILES (left to right): COC1=CC(/C=C/CO)=CC(OC)=C1O.NC(=O)C1=CC=C[N+]([C@@H]2O[C@H](COP(=O)([O-])OP(=O)([O-])OC[C@H]3O[C@@H](N4C=NC5=C4N=CN=C5N)[C@H](OP(=O)([O-])[O-])[C@@H]3O)[C@@H](O)[C@H]2O)=C1>>[H]C(=O)/C=C/C1=CC(OC)=C(O)C(OC)=C1.NC(=O)C1=CN([C@@H]2O[C@H](COP(=O)([O-])OP(=O)([O-])OC[C@H]3O[C@@H](N4C=NC5=C4N=CN=C5N)[C@H](OP(=O)([O-])[O-])[C@@H]3O)[C@@H](O)[C@H]2O)C=CC1.[H+]
Status: approved, chemically balanced.
Gene Ontology function: GO:0045551 cinnamyl-alcohol dehydrogenase activity
Cross-references: MetaCyc RXN-1125; KEGG R03918
Specific form of: a primary alcohol + NADP(+) = an aldehyde + NADPH + H(+) (RHEA:15937)

Enzymes curated in Swiss-Prot (39 proteins, 19 organisms):
- Arabidopsis thaliana (Mouse-ear cress): CAD5, Cinnamyl alcohol dehydrogenase 5 (O49482; physiological direction right-to-left; experimental; PMID:14745009); CAD6, Probable cinnamyl alcohol dehydrogenase 6 (O65621; physiological direction right-to-left; by similarity); CAD4, Cinnamyl alcohol dehydrogenase 4 (P48523; physiological direction right-to-left; experimental; PMID:14745009); CAD1, Probable cinnamyl alcohol dehydrogenase 1 (Q9CAI3; physiological direction right-to-left; by similarity); CAD3, Cinnamyl alcohol dehydrogenase 3 (Q9SJ10; physiological direction right-to-left; experimental; PMID:14745009); CAD2, Cinnamyl alcohol dehydrogenase 2 (Q9SJ25; physiological direction right-to-left; experimental; PMID:14745009)
- Medicago truncatula (Barrel medic) (Medicago tribuloides): CAD1, Cinnamyl alcohol dehydrogenase 1 (A0A072VPZ8; physiological direction right-to-left; experimental; PMID:25217505)
- Ocimum basilicum (Sweet basil): CAD1, Cinnamyl alcohol dehydrogenase 1 (Q2KNL5; physiological direction right-to-left; experimental; PMID:16150417)
- Oryza sativa subsp. japonica (Rice): CAD5, Probable cinnamyl alcohol dehydrogenase 5 (Q0J6T3; physiological direction right-to-left; by similarity); CAD7, Cinnamyl alcohol dehydrogenase 7 (Q0JA75; physiological direction right-to-left; experimental; PMID:19116760); CAD9, Probable cinnamyl alcohol dehydrogenase 9 (Q10PS6; physiological direction right-to-left; by similarity); CAD4, Putative cinnamyl alcohol dehydrogenase 4 (Q2R114; physiological direction right-to-left; by similarity); CAD3, Probable cinnamyl alcohol dehydrogenase 3 (Q337Y2; physiological direction right-to-left; by similarity); CAD8D, Probable cinnamyl alcohol dehydrogenase 8D (Q6ERW5; physiological direction right-to-left; by similarity); CAD8C, Probable cinnamyl alcohol dehydrogenase 8C (Q6ERW7; physiological direction right-to-left; by similarity); CAD8B, Probable cinnamyl alcohol dehydrogenase 8B (Q6ERW9; physiological direction right-to-left; by similarity); CAD8A, Probable cinnamyl alcohol dehydrogenase 8A (Q6ERX1; physiological direction right-to-left; by similarity); CAD2, Cinnamyl alcohol dehydrogenase 2 (Q6ZHS4; physiological direction right-to-left; experimental; PMID:16443696); CAD6, Probable cinnamyl alcohol dehydrogenase 6 (Q7XWU3; physiological direction right-to-left; by similarity); CAD1, Probable cinnamyl alcohol dehydrogenase 1 (Q8H859; physiological direction right-to-left; by similarity)
- Zea mays (Maize): CAD, Probable cinnamyl alcohol dehydrogenase (O24562; physiological direction right-to-left; experimental; PMID:9675900)
- Aralia cordata (Udo) (Cordate spikenard): CAD1, Probable cinnamyl alcohol dehydrogenase 1 (P42495; physiological direction right-to-left; by similarity)
- Capsicum annuum (Capsicum pepper): CAD1, Cinnamyl alcohol dehydrogenase 1 (B5LAT8; physiological direction right-to-left; by similarity)
- Eucalyptus botryoides (Southern mahogany) (Eucalyptus saligna subsp. botryoides): CAD1, Probable cinnamyl alcohol dehydrogenase (P50746; physiological direction right-to-left; by similarity)
- Eucalyptus globulus (Tasmanian blue gum): CAD, Probable cinnamyl alcohol dehydrogenase (O64969; physiological direction right-to-left; by similarity)
- Eucalyptus gunnii (Cider gum): CAD2, Probable cinnamyl alcohol dehydrogenase 2 (P31655; physiological direction right-to-left; by similarity); CAD1, Probable cinnamyl alcohol dehydrogenase 1 (Q42726; physiological direction right-to-left; by similarity)
- Lolium perenne (Perennial ryegrass): Probable cinnamyl alcohol dehydrogenase (O22380; physiological direction right-to-left; by similarity)
- Medicago sativa (Alfalfa): CAD2, Probable cinnamyl alcohol dehydrogenase (P31656; physiological direction right-to-left; by similarity)
- Nicotiana tabacum (Common tobacco): CAD14, Probable cinnamyl alcohol dehydrogenase 1 (P30359; physiological direction right-to-left; by similarity); CAD19, Probable cinnamyl alcohol dehydrogenase 2 (P30360; physiological direction right-to-left; by similarity)
- Picea abies (Norway spruce) (Picea excelsa): CAD2, Probable cinnamyl alcohol dehydrogenase 2 (O82035; physiological direction right-to-left; by similarity); CAD7, Probable cinnamyl alcohol dehydrogenase 7/8 (Q08350; physiological direction right-to-left; by similarity)
- Pinus radiata (Monterey pine) (Pinus insignis): CAD, Probable cinnamyl alcohol dehydrogenase (Q40976; physiological direction right-to-left; by similarity)
- Pinus taeda (Loblolly pine): Probable cinnamyl alcohol dehydrogenase (P41637; physiological direction right-to-left; by similarity)
- Populus deltoides (Eastern poplar) (Eastern cottonwood): Probable cinnamyl alcohol dehydrogenase (P31657; physiological direction right-to-left; by similarity)
- Pseudotsuga menziesii (Douglas-fir) (Abies menziesii): Probable cinnamyl alcohol dehydrogenase 1 (P85913; physiological direction right-to-left; by similarity); Probable cinnamyl alcohol dehydrogenase 2 (P85916; physiological direction right-to-left; by similarity)
- Saccharum officinarum (Sugarcane): CAD, Probable cinnamyl alcohol dehydrogenase (O82056; physiological direction right-to-left; by similarity)

Literature: PMID:25217505, PMID:14745009
